Biofactoid data is connected to information sources and establishes a bridge between related pathways
Author-sourced capture of pathway knowledge in computable form using Biofactoid. Jeffrey V Wong, et al. eLife. 2021;10:e68292. PMC8683078, F2

(A) The Biofactoid Explorer is an interactive web app that publicly presents each author-curated entry alongside their article. Yellow arrows indicate how curated information is connected to outside knowledge bases. A “Network overview” (left) displays information about the article and pathway as a whole; a “Network item view” (right) displays information for a selected item (e.g. interaction, protein). (B) Biofactoid data establishes a bridge between related pathways described by structured biological knowledge from distinct data sources. Two author-curated interactions submitted to Biofactoid (red edges) bridge previously distinct pathways from the Reactome Pathway Database involved in mitochondrial biogenesis (left) and provide a new, more direct regulatory route between two mitochondrial genes (right). Pathway and interaction information was provided by Pathway Commons (pathwaycommons.org), a web resource that provides a single point of access for multiple public interaction and pathway databases. Details regarding the generation of these networks can be found in the section “Visualization of network data across sources” in Materials and methods.

Automatic matches of the figure's words to Homo sapiens gene names (unchecked): CA1, JUN, SUMO2, SIRT3, SUMO1, IK, SUMO3, SENP1, UCP1, SIRT5, MEF2C, CRTC1, ACSS2, IDH2, NR1D1, ATF2, SOD2, GLUD1, MGA, PAH, PML, TP53, CDKN1A, HDAC1, CDK1
Automatic matches of the figure's words to Mus musculus gene names (unchecked): tu, Jun, Sumo2, Sirt3, Sumo1, Ik, Sumo3, Senp1, Ucp1, Sirt5, Mef2c, Crtc1, Acss2, Idh2, Nr1d1, Atf2, Sod2, Glud1, Ng, Mga, Pah, Pml, Cdkn1a, Hdac1, Cdk1
